Reaction: N,N-dihydroxy-L-isoleucine + an oxidized flavin + H2O = N-hydroxy-L-isoleucine + a reduced flavin + O2
Not balanced or not checked.
Compounds:
- N,N-dihydroxy-L-isoleucine (MNXM3056; chebi:61133), C6H12NO4, charge -1, SMILES CC[C@H](C)[C@@H](C(=O)[O-])N(O)O
- an oxidized flavin (MNXM729100; chebi:60531), C12H8N4O2*, charge -1, SMILES [*]N1C2=CC(C)=C(C)C=C2N=C2C(=O)[N-]C(=O)N=C21
- H2O (WATER; mnx:WATER), H2O, charge 0, SMILES [H]O[H]
- N-hydroxy-L-isoleucine (MNXM3068; chebi:61131), C6H12NO3, charge -1, SMILES CC[C@H](C)[C@H](NO)C(=O)[O-]
- a reduced flavin (MNXM728238; chebi:62787), C12H11N4O2*, charge 0, SMILES [*]N1C2=CC(C)=C(C)C=C2NC2=C1NC(=O)NC2=O
- O2 (MNXM735438; chebi:15379), O2, charge 0, SMILES O=O

The same reaction in each source database:
- MetaCyc: N-hydroxy-L-isoleucine + a reduced [NADPH-hemoprotein reductase] + dioxygen => N,N-dihydroxy-L-isoleucine + an oxidized [NADPH-hemoprotein reductase] + H2O

Names: N-hydroxy-L-isoleucine N-monooxygenase; CYP79D3; CYP79D4; L-isoleucine,NADPH:oxygen oxidoreductase (N-hydroxylating)

Source identifiers: MetaCyc RXN-9638
MetaNetX MNXR122915
